G1 to S phase cell cycle transition regulators.Abbreviations: S, synthesis; G1, Gap 1
Dual control of Shuanghuang Shengbai granule on upstream and downstream signal modulators of CyclinD-CDK4/6 signaling pathway of cell cycle in Lewis-bearing mice with cyclophosphamide-induced myelosuppression. Xian Gu, et al. Onco Targets Ther. 2013;6:199-209. PMC3615883, F1

Possible Homo sapiens genes, matched automatically to the figure's text: SMAD3, SMAD4, CDC25A, MYC, CDK6, CDK4
